nonylphenol
Rodentia, Comparative Toxicogenomics Database, MeSH C025256

Interactions in context:
- nonylphenol binds to and results in increased activity of NR1I2 protein (PMID 16054614)
- nonylphenol binds to and results in increased activity of NR1I3 protein (PMID 16054614)
